BioModels BIOMD0000000897: Khajanchi2015 - The combined effects of optimal control in cancer remission

Organism: Homo sapiens
Publication: doi:10.1016/j.amc.2015.09.012, doi:10.1080/10273660108833067, doi:10.3934/mbe.2005.2.499

The combined effects of optimal control in cancer remission SubhasKhajanchi DibakarGhosh Abstract
We investigate a mathematical model depicting the nonlinear dynamics of immunogenic tumors as envisioned by Kuznetsov et al. [1]. To understand the dynamics under what circumstances the cancer cells can be eliminated, we implement the theory of optimal control. We design two types of external treatment strategies, one is Adoptive Cellular Immunotherapy and another is interleukin-2. Our aim is to establish the treatment regimens that maximize the effector cell count and minimize the tumor cell burden and the deleterious effects of the total amount of drugs. We derive the existence of an optimal control by using the boundedness of solutions. We characterize the optimality system, in which the state system is coupled with co-states. The uniqueness of an optimal control of our problem is also analyzed. Finally, we demonstrate the numerical illustrations that the optimal regimens reduce the tumor burden under different scenarios.

Compartments: compartment (size 1)

Species
- E: initial 1.70811e+06; NCIT:C28241
- T: initial 8.28638e+06; NCIT:C12922

Reactions
1. Fomation of activated immune effector cell: (nothing) => E
   modifier: T (raises the rate)
   rate = compartment * Function_for_formation_of_immune_effector_cell(s, e1, p, E, T, g)
   NCIT:C25513
2. Removal of activated tumor immune cell: E => (nothing)
   modifier: T (raises the rate)
   rate = compartment * Function_for_removal_of_activated_tumor_immune_cell(m, E, T, d)
   NCIT:C64914
3. Formation of tumor cell: (nothing) => T
   rate = compartment * Function_for_formation_of_tumor_cell(a, T, b)
   NCIT:C25513
4. Removal of tumor cell: T => (nothing)
   modifier: E (raises the rate)
   rate = compartment * Function_for_removal_of_tumor_cell(n, E, T, e2)
   NCIT:C64914

Functions
- Function_for_removal_of_activated_tumor_immune_cell(m, E, T, d) = m * E * T + d * E
- Function_for_formation_of_immune_effector_cell(s, e1, p, E, T, g) = s * e1 + p * E * T / (g + T)
- Function_for_removal_of_tumor_cell(n, E, T, e2) = n * E * T + e2 * T
- Function_for_formation_of_tumor_cell(a, T, b) = a * T * (1 - b * T)

Parameters
s = 13000; p = 0.1245; g = 2.019e+07; m = 3.422e-10; d = 0.0412; a = 0.18; b = 2e-09; n = 1.101e-07; e1 = 1; e2 = 0